Automatic matches of the figure's words to Homo sapiens gene names (unchecked): FADD, BMF, HRK, BAD, BIK, BAX, BID, APAF1

Caption: Figure 1. Schematic of the extrinsic and intrinsic apoptosis pathways. (1) The extrinsic pathway is mediated by the ligation of TNF/CD95/Fas ligands to the membrane. This triggers the formation of the death-inducing signaling complex (DISC) composed of FADD and pro-caspase 8. Caspase 8 activation occurs due to the induced proximity of pro-enzyme molecules. Caspase-8 also activates the pro-apoptotic protein Bid which feeds into the intrinsic pathway. (2) The intrinsic pathway is mediated primarily by the Bcl-2 super family. BH3 pro-apoptotic proteins inactivate Bcl-2 pro-survival partners releasing Bax and Bak. Homo-oligomerization of Bax and Bak at the OMM results in the release of cytochrome c and the downstream activation of caspase-9 via a conformational change. Both pathways converge to activate the executioner caspases leading to cell death.
Paper: The actin cytoskeleton as a sensor and mediator of apoptosis. Melissa Desouza, et al. Bioarchitecture. 2012 May 1;2(3):75-87. PMC3414384
Pathway figure: Actin cytoskeleton as a sensor and mediator of apoptosis
